ankyrin repeat and SOCS box protein 3
KEGG ortholog K10325
Symbol: ASB3

Functional classification
KEGG Orthology (KO) > Brite Hierarchies > Protein families: genetic information processing > Ubiquitin system
Ubiquitin system > Ubiquitin ligases (E3) > Multi subunit type E3 > Cul5 complex > Target recognizing subunit

Genes in model organisms
Homo sapiens (human): GPR75-ASB3, ASB3
Mus musculus (house mouse): Asb3
Rattus norvegicus (rat): Asb3
Danio rerio (zebrafish): asb3

References
Chung AS et al. Ankyrin repeat and SOCS box 3 (ASB3) mediates ubiquitination and degradation of tumor necrosis factor receptor II. Mol Cell Biol 25:4716-26 (2005) doi:10.1128/MCB.25.11.4716-4726.2005
